CAZyme families acting on chitin

Family to substrate map curated by dbCAN from CAZy.

AA15: lytic chitin monooxygenase (EC 1.14.99.53)
AA10: lytic chitin monooxygenase (EC 1.14.99.53)
AA11: lytic chitin monooxygenase (EC 1.14.99.53)
CBM12: Modules of approx. 40-60 residues. The majority of these modules is found among chitinases where the function is chitin-binding. Distantly related to the CBM5 family.
CBM14: Modules of approx. 70 residues. The chitin-binding function has been demonstrated in several cases. These modules are found attached to a number of chitinase catalytic domains, but also in non-catalytic proteins either in isolation or as multiple repeats
CBM18: Modules of approx. 40 residues. The chitin-binding function has been demonstrated in many cases. These modules are found attached to a number of chitinase catalytic domains, but also in non-catalytic proteins either in isolation or as multiple repeats.
CBM19: Modules of 60-70 residues with chitin-binding function.
CBM5: Modules of approx. 60 residues found in bacterial enzymes. Chitin-binding described in several cases. Distantly related to the CBM12 family.
CBM55: Binding to chitin demonstrated in the case of the CBM55 of Entamoeba histolytica chitinase (Van Dellen et al. (2002) Infect Immun. 70:3259-3263,PMID: 12011021).
CBM73: Modules of approx 65 residues found on various enzymes active of chitin. Chitin-binding function demonstrated for the Cellvibrio japonicus CjLPMO10A protein.
CE14: diacetylchitobiose deacetylase (EC 3.5.1.-)
CE14: chitin disaccharide deacetylase(RE) (EC 3.5.1.105)
CE14: mycothiol S-conjugate amidase (EC 3.5.1.115); acts on alkylating agents and xenobiotics(organic compound)
CE14: Chitin disaccharide deacetylase (NRE) (EC 3.5.1.136); acts on alkylating agents and xenobiotics(organic compound)
CE14: N-acetylglucosamine deacetylase (EC 3.5.1.33); acts on alkylating agents and xenobiotics(organic compound)
CE4: chitooligosaccharide deacetylase (EC 3.1.1.-); acts on Chitooligosaccharides
CE4: chitin deacetylase (EC 3.5.1.41)
GH16: chitin beta-1,6-glucanosyltransferase (EC 2.4.1.-)
GH18: Nod factor hydrolase (EC 3.2.1.-); acts on chitooligosaccharides (symbiotic nitrogen-fixing bacteria)
GH18: chitinase (EC 3.2.1.14)
GH19: reducing end chitin exo-b-1,4-N-acetylglucosaminidase (EC 3.2.1.201)
GH19: chitinase (EC 3.2.1.14)
GH23: chitinase (EC 3.2.1.14)
GH3: beta-N-acetylhexosaminidase (EC 3.2.1.52); acts on chitin, peptidoglycan
GH35: exo-beta-glucosaminidase (EC 3.2.1.165); acts on chitosan, chitin
GH48: chitinase (EC 3.2.1.14); acts on chitin and chitodextrin
GH94: b-1,4-glucosyl-galactose phosphorylase (EC 2.4.1.-); acts on 4-O-beta--glucosyl-galactose
GH94: chitobiose phosphorylase (EC 2.4.1.280)
AA7: chitooligosaccharide oxidase (EC 1.1.3.-); acts on chitooligosaccharide
GH18: chitin exo-b-1,4-N-acetylglucosaminidase (EC 3.2.1.-)
GH18: chitosan endo-b-1,4-N-glucosaminase (EC 3.2.1.132)
GH18: chitin exo-b-1,4-N-acetylglucobiosaminidase (EC 3.2.1.200)
GH18: reducing end chitin exo-b-1,4-N-acetylglucosaminidase (EC 3.2.1.201)